Autophagy Dysregulation in ALS: When Protein Aggregates Get Out of Hand.
Autophagy Dysregulation in ALS: When Protein Aggregates Get Out of Hand. Nandini Ramesh, et al. Front Mol Neurosci. 2017;10:263. PMC5572252, Figure 1

Cross-talk between autophagy and other pathogenic mechanisms in amyotrophic lateral sclerosis (ALS) (A) endoplasmic reticulum (ER) stress and unfolded protein response (UPR) is triggered by mutations in superoxide dismutase 1 (mSOD1), TAR DNA-binding protein 43 (TDP-43) and fused in sarcoma (FUS). Accumulation of misfolded mutant proteins activates either one or all three UPR pathways—protein kinase RNA-like endoplasmic reticulum kinase (PERK), endoplasmic reticulum to nucleus signaling 1 (ERN1) and activating transcription factor 6 (ATF6). Each of the pathways stimulate autophagy through downstream activators. ERN1 activates autophagy through three pathways—(i) the AMPK pathway phosphorylates and activates two proteins—ULK1 and tuberous sclerosis protein 1/2 (TSC1/2)—both of which inhibit mammalian target of rapamycin complex 1 (mTORC1) which leads to initiation of autophagy; (ii) ERN1 activates mitogen-activated protein kinase 8 (MAPK8), which uses its kinase activity to phosphorylate B-cell lymphoma 2 (BCL2) which is in a complex with Beclin-1 (BECN1). This phosphorylation disrupts the complex and releases BECN1, which in turn activates autophagy through mTORC1 inhibition; (iii) ERN1 also acts an endoribonuclease to splice XBP1. The spliced version of XBP1 (XBP1s) promotes expression of BECN1. The UPR activator ATF6 activates the transcription factor CCAAT/enhancer-binding protein beta (CEBPB) that promotes expression of the kinase death-associated protein kinase 1 (DAPK1). DAPK1 phosphorylates BECN1 and thus breaks it from its complex with BCL2. The free BECN1 now activates autophagy through mTORC1 inhibition. The third UPR activator, PERK, activates the expression of two stress response genes—activating transcription factor 4 (ATF4) and DNA damage inducible transcript 3 (DDIT3). These genes promote the transcription of autophagy-related genes (ATGs) that activate the process. (B) Oxidative stress and mitochondrial dysfunction are complimentary mechanisms that are triggered by mutations in optineurin (mOPTN), TDP-43, SQSTM1/p62, SOD1 and C9orf72 GGGGCC expansion. Mitochondrial dysfunction is the primary source of reactive oxygen and reactive nitrogen species (ROS and RNS) that are directly implicated in activating autophagy. An alternative mechanism is through the Kelch-like ECH-associated protein 1 (KEAP1)-nuclear factor erythroid 2-related factor 2 (NRF2) pathways. Oxidative stress KEAP1-NRF2 complex is disrupted. This leaves NRF2 free to translocate to the nucleus where it induces the expression of several autophagy-related genes. Autophagy also acts to clear damaged mitochondria through an organelle-specific mechanism called mitophagy. (C) RNA metabolism defect is a major pathological outcome of mutations in RNA-binding proteins, especially FUS and TDP-43. These proteins are major components of stress granules and mutations in low complexity domains of these proteins alter the phase of stress granules to give them a complex liquid state. This alters the dynamics of stress granules, in that, they are not cleared and potentially act as primers for protein aggregates. Autophagy is a crucial mechanism involved in the clearance of stress granules under normal conditions and dysfunction in autophagy could be linked to altered stress granule dynamics. (D) DNA damage, either caused as a direct result of pathogenic mutation or triggered by oxidative stress, is a common pathological feature of mutations in FUS and C9orf72 GGGGCC expansion. DNA damage activates autophagy through activation of AMPK pathway. The AMPK pathway phosphorylates and activates two proteins, ULK1 and TSC1/2, both of which independently act as mTORC1 inhibitors. DNA damage activates the AMPK pathways through: (i) Hyperactivation of PARP1, which leads to a depletion of NAD+ reserves in the cell. This, in turn, depletes ATP and thus activates AMPK; or (ii) FOXOa3 dissociation from DNA that allows it to interact with ATM. Activation of ATM by phosphorylation leads to downstream activation of AMPK pathway. Alternatively, FOXOa3 also acts as a transcription factor that regulates expression of autophagy-related genes.
